salicortin biosynthesis

Organisms with evidence: Pseudomonas putida, Clarkia breweri, Petunia x hybrida, Actinidia chinensis
Source: MetaCyc

Identifier: PWY-6763
Pathway class: Aromatic Compound Biosynthesis
Linked pathways: benzaldehyde -> benzoate biosynthesis I (CoA-dependent, beta-oxidative); benzoate -> benzoate biosynthesis I (CoA-dependent, beta-oxidative); benzoyl-CoA -> benzoate biosynthesis I (CoA-dependent, beta-oxidative)
Expected taxonomic range: Salix; Populus
Expected taxonomic range: Populus

Reactions in order:
1. H+ + benzaldehyde + NADH <=> benzyl alcohol + NAD+ (EC 1.1.1.90; BENZYL-ALC-DEHYDROGENASE-RXN)
   enzyme: benzyl alcohol dehydrogenase [Pseudomonas putida], encoded by xylB (P39849); cofactors: Zn2+; inhibited by N-ethylmaleimide, NADH (noncompetitive)
2. benzoyl-CoA + benzyl alcohol => benzylbenzoate + coenzyme A (EC 2.3.1.196; RXN-6724)
   enzyme: benzoyl-CoA:benzyl alcohol benzoyltransferase, gene not recorded (protein benzoyl-CoA:alcohol benzoyltransferase)
   enzyme: benzoyl-coenzyme A:benzyl alcohol benzoyltransferase, gene not recorded; inhibited by Zn2+, Ca2+, Co2+, Mg2+, Cu2+
   enzyme: benzoyl-coenzyme A:benzyl alcohol benzoyltransferase [Clarkia breweri], encoded by BEBT
   enzyme: benzoyl-coenzyme A:benzyl alcohol benzoyltransferase [Petunia x hybrida], encoded by BPBT
   enzyme: benzoyl-coenzyme A:benzyl alcohol benzoyltransferase [Actinidia chinensis], encoded by AT16
3. benzylbenzoate + a reduced [NADPH-hemoprotein reductase] + oxygen => salicyl benzoate + an oxidized [NADPH-hemoprotein reductase] + H2O (EC 1.14.14; RXN-23790)
   no enzyme is linked to this step in the database
4. benzoyl-CoA + salicyl alcohol => salicyl benzoate + coenzyme A (EC 2.3.1; RXN-23786)
   enzyme: benzoyl-CoA:salicyl alcohol O-benzoyltransferase, gene not recorded
5. salicyl benzoate + a reduced [NADPH-hemoprotein reductase] + oxygen => salicyl salicylate + an oxidized [NADPH-hemoprotein reductase] + H2O (EC 1.14.14; RXN-23792)
   no enzyme is linked to this step in the database
   follows step 3
6. UDP-α-D-glucose + salicyl salicylate => salicyl salicylate glucoside + UDP + H+ (EC 2.4.1; RXN-23791)
   enzyme: salicyl salicylate glucosyltransferase, gene not recorded
7. salicyl salicylate glucoside => salicortin (RXN-23789)
   no enzyme is linked to this step in the database
8. benzaldehyde => salicylaldehyde (RXN-12261)
   no enzyme is linked to this step in the database
9. salicylaldehyde + a reduced unknown electron carrier => salicyl alcohol + an oxidized unknown electron carrier (EC 1; RXN-12254)
   no enzyme is linked to this step in the database

Genes (4): xylB, BEBT, BPBT, AT16
